FQF-indoline-2',3'-diol (cpd33468) in ModelSEED biochemistry

formula C21H20N4O4, charge 0, mass 392.413; SMILES C[C@@H]1NC(=O)[C@@H](C[C@]2(O)c3ccccc3NC2O)n2c1nc1ccccc1c2=O; InChIKey WNVGXEJNTOQSAG-LQOZCNPYSA-N

Synonyms: fumiquinazoline F-indoline-2',3'-diol

MetaCyc CPD-16969

Formed in:
- 2 O2 + 3 Reduced flavin + FQF <=> 2 H2O + 3 H+ + 3 Flavin + FQF-indoline-2',3'-diol (rxn46708)
Consumed in:
- ATP + L-Alanine + FQF-indoline-2',3'-diol => H2O + PPi + AMP + H+ + FQA (rxn40841)